psmd2 (ZFIN:ZDB-GENE-040426-1480)
Organism: Danio rerio
Type: Gene Ontology causal activity model

Annotated activities:
- psmd2 acts causally upstream of or within retina development in camera-type eye [mutant phenotype: PMID 30624971]